Organism: Lactobacillus fermentum IFO 3956
Source: RegPrecise 3
Regulator type: RNA regulatory element
Size: 1 genes in 1 operons
Method: comparative genomics reconstruction; positions are relative to the first gene's start codon

Regulated operons:
Operon serS
  Element: TAAAATGGCTGTAAT... at -249 (score 69)
  serS (LAF_0066): Seryl-tRNA synthetase (EC 6.1.1.11)

Regulon: T-box(Ser) regulon
Biological process: Amino acid metabolism
Effector: Ser-tRNA
Regulator family: RF00230
Regulog: T-box(Ser) - Lactobacillaceae
